Limonene: biotransformation pathway (enviPath, EAWAG-BBD)

Limonene (4-isopropenyl-1-methyl-cyclohexene), a monocyclic monoterpene, is the most widespread terpene in the world and is formed by more than 300 plants. (+)-(4R)-limonene is its most widespread form ([http://www.ncbi.nlm.nih.gov/pubmed/10224006|van der Werf et al., 1999]). Limonene is the major constituent of citrus essential oils and is used as a raw material for the chemical synthesis of terpene resin adhesives and flavor materials, such as menthol and carvone. So far, five different microbial biotransformation pathways for limonene have been proposed. In the middle branch, a soil Pseudomonassp. degradates limonene in the same way as Rhodococcus erythropolis DCL14, but its final product is 1-hydroxy-2-oxolimonene rather than 3-isopropenyl-6-oxoheptanoyl-CoA. The middle branch shows a pathway for (+)-(4R)-limonene; a similar pathway using many of the same enzymes is known for (-)-(4S)-limonene ([http://www.ncbi.nlm.nih.gov/pubmed/10224006|van der Werf et al., 1999]).

Transformation steps:
1. (+)-(4R)-Limonene (C=C(C)[C@H]1CC=C(C)CC1) => (4R)-Limonene-1,2-epoxide (C=C(C)[C@@H]1CCC2(C)C(C1)O2)
2. Limonene (C=C(C)C1CC=C(C)CC1) => Perillyl alcohol (C=C(C)C1CC=C(CC1)CO); rule bt0332-3924 SMIRKS [H][C:3]([H:4])([H:5])[#6;$([C]([CH3])-1=[C]-[C]-[C]-[C]-[C]-1),$([C]([CH3])(-[#6;H3])(-[#6;a])-[#6;a]),$([C]([CH3])(-[#9,#17,#35,#53])(-[#9,#17,#35,#53])-[#9,#17,#35,#53]),$([C]([CH3])(-[#6H3])(-[C])-[#6,#8]),$([C]([CH3])(-[C])=O):6]>>[H:4][C:3]([H:5])([#6:6])O
3. Limonene (C=C(C)C1CC=C(C)CC1) => Isopiperitenol (C=C(C)C1CCC(=CC1O)C)
4. Limonene (C=C(C)C1CC=C(C)CC1) => Carveol (C=C(C)C1CC=C(C)C(C1)O)
5. Limonene (C=C(C)C1CC=C(C)CC1) => alpha-Terpineol (CC1=CCC(CC1)C(C)(C)O)
6. (4R)-Limonene-1,2-epoxide (C=C(C)[C@@H]1CCC2(C)C(C1)O2) => (1S,2S,4R)-Limonene-1,2-diol (C=C(C)[C@@H]1CC[C@@](C)([C@H](C1)O)O)
7. Perillyl alcohol (C=C(C)C1CC=C(CC1)CO) => Perillyl aldehyde (C=C(C)C1CC=C(CC1)C=O); rule bt0001-3568 SMIRKS [H][#8:2][C:1]([H:5])([H])[#1,#6:6]>>[H:5][#6:1](-[#1,#6:6])=[O:2]
8. Isopiperitenol (C=C(C)C1CCC(=CC1O)C) => Isopiperitenone (C=C(C)C1CCC(=CC1=O)C); rule bt0002-3673 SMIRKS [H][#8:1][#6;A;!$(CCC(O)[O-]):2]([H])([#6:5])[#6,#8:6]>>[#6:5]-[#6:2](-[#6,#8:6])=[O:1]
9. Carveol (C=C(C)C1CC=C(C)C(C1)O) => Carvone (C=C(C)C1CC=C(C)C(=O)C1); rule bt0002-3673 SMIRKS [H][#8:1][#6;A;!$(CCC(O)[O-]):2]([H])([#6:5])[#6,#8:6]>>[#6:5]-[#6:2](-[#6,#8:6])=[O:1]
10. (1S,2S,4R)-Limonene-1,2-diol (C=C(C)[C@@H]1CC[C@@](C)([C@H](C1)O)O) => (1S,4R)-1-Hydroxy-2-oxolimonene (C=C(C)[C@@H]1CC[C@@](C)(C(=O)C1)O)
11. Perillyl aldehyde (C=C(C)C1CC=C(CC1)C=O) => Perillic acid (C=C(C)C1CC=C(CC1)C(=O)[O-]); rule bt0003-1196 SMIRKS [H][#6:1](-[#6:5])=[O:4]>>[#6:5]-[#6:1](-[#8-])=[O:4]
12. Carvone (C=C(C)C1CC=C(C)C(=O)C1) => Dihydrocarvone (C=C(C)C1CCC(C)C(=O)C1); rule bt0291-1129 SMIRKS [#6:1]=[#6:2]>>[#6:1]-[#6:2]
13. (1S,4R)-1-Hydroxy-2-oxolimonene (C=C(C)[C@@H]1CC[C@@](C)(C(=O)C1)O) => (3R)-3-Isopropenyl-6-oxoheptanoate (C=C(C)[C@H](CCC(=O)C)CC(=O)[O-])
14. Perillic acid (C=C(C)C1CC=C(CC1)C(=O)[O-]) => Perillyl-CoA (C=C(C)C1CC=C(CC1)C(=O)SCCNC(=O)CCNC(=O)C(C(C)(C)COP(=O)(O)OP(=O)(O)OCC2C(C(C(N3C=NC4=C3N=CN=C4N)O2)O)OP(=O)(O)O)O)
15. (3R)-3-Isopropenyl-6-oxoheptanoate (C=C(C)[C@H](CCC(=O)C)CC(=O)[O-]) => (3R)-3-Isopropenyl -6-oxoheptanoyl-CoA (C=C(C)[C@H](CCC(=O)C)CC(=O)SCCNC(=O)CCNC(=O)C(C(C)(C)COP(=O)(O)OP(=O)(O)OCC1C(C(C(N2C=NC3=C2N=CN=C3N)O1)O)OP(=O)(O)O)O)
16. Perillyl-CoA (C=C(C)C1CC=C(CC1)C(=O)SCCNC(=O)CCNC(=O)C(C(C)(C)COP(=O)(O)OP(=O)(O)OCC2C(C(C(N3C=NC4=C3N=CN=C4N)O2)O)OP(=O)(O)O)O) => 2-Hydroxy-4-isopropenylcyclohexane-1-carboxyl-CoA (C=C(C)C1CCC(C(C1)O)C(=O)SCCNC(=O)CCNC(=O)C(C(C)(C)COP(=O)(O)OP(=O)(O)OCC2C(C(C(N3C=NC4=C3N=CN=C4N)O2)O)OP(=O)(O)O)O)
17. 2-Hydroxy-4-isopropenylcyclohexane-1-carboxyl-CoA (C=C(C)C1CCC(C(C1)O)C(=O)SCCNC(=O)CCNC(=O)C(C(C)(C)COP(=O)(O)OP(=O)(O)OCC2C(C(C(N3C=NC4=C3N=CN=C4N)O2)O)OP(=O)(O)O)O) => 4-Isopropenyl-2-ketocyclohexane-1-carboxyl-CoA (C=C(C)C1CCC(C(=O)C1)C(=O)SCCNC(=O)CCNC(=O)C(C(C)(C)COP(=O)(O)OP(=O)(O)OCC2C(C(C(N3C=NC4=C3N=CN=C4N)O2)O)OP(=O)(O)O)O)
18. 4-Isopropenyl-2-ketocyclohexane-1-carboxyl-CoA (C=C(C)C1CCC(C(=O)C1)C(=O)SCCNC(=O)CCNC(=O)C(C(C)(C)COP(=O)(O)OP(=O)(O)OCC2C(C(C(N3C=NC4=C3N=CN=C4N)O2)O)OP(=O)(O)O)O) => 3-Isopropenylpimelyl-CoA (C=C(C)C(CCCC(=O)SCCNC(=O)CCNC(=O)C(C(C)(C)COP(=O)(O)OP(=O)(O)OCC1C(C(C(N2C=NC3=C2N=CN=C3N)O1)O)OP(=O)(O)O)O)CC(=O)[O-])